MNXR150013: protein-omega-N-(ADP-D-ribosyl)-L-arginine ADP-ribosylhydrolase

Reaction: ADP-beta-D-ribose (MNXM1104545) + Protein-L-arginine (MNXM146517) = H(+) (MNXM1) + Protein-Nomega-(ADP-D-ribosyl)-L-arginine (MNXM726747) + H2O (WATER)
Mass and charge balanced.
EC numbers: 3.2.2.19 ([protein ADP-ribosylarginine] hydrolase)

The same reaction in each source database:
- ModelSEED rxn07443 (protein-omega-N-(ADP-D-ribosyl)-L-arginine ADP-ribosylhydrolase; R07626): H2O + Protein-Nomega-(ADP-D-ribosyl)-L-arginine = ADPribose + L-Arginyl-protein
- ModelSEED rxn13950 (protein-omega-N-(ADP-D-ribosyl)-L-arginine ADP-ribosylhydrolase): H2O + Protein-Nomega-(ADP-D-ribosyl)-L-arginine = ADPribose + L-Arginyl-protein
